polyphosphate metabolism

Organism: Arabidopsis thaliana
Source: AraCyc PMN 17

Identifier: PWY-8138
Pathway class: Phosphorus Compound Metabolism
References: PMID 16232585

Summary:
Supporting evidence for this pathway in Arabidopsis thaliana col: This pathway is on the list of Common Viridiplantae Pathways (CVP) generated for the COMET project, which includes pathways that are thought to be present in all or most Viridiplantae species including algae. All UPP pathways are automatically imported into databases regardless of Pathologic predictions. Summary from MetaCyc: Polyphosphates are linear polymers containing a few to several hundred residues of orthophosphate linked by energy-rich phosphoanhydride bonds. They occur in representatives of all kingdoms of living organisms. One major role of polyphsphates is as a storage form for phosphate. When phosphate is abundant, organisms can form polyphosphate from ATP by the action of EC 2.7.4.1. When conditions change and posphate becomes limiting, phosphate can be liberated from the polymers with no expenditure of energy by EC 3.6.1.11. In addition to serving as a phosphorus and energy source, polyphosphates have been shown to be involved in other processes [PMID 16232585], including: • Regulation of the levels of ATP and other nucleotide and nucleoside-containing coenzymes. • Participation in the regulation of homeostasis and storage of inorganic cations and other positively charged solutes in an osmotically inert form. • Formation of channels across the membrane. • Participation in the formation and functions of cell surface structures. • Control of gene activity. • Regulation of activities of the enzymes and enzyme assemblies involved in the metabolism of nucleic acids and other acid biopolymers In humans polyphosphates also play a key role in blood coagulation. Produced and released by platelets, they activate factor XII, which is essential for blood clot formation [PMID 15308650, 20005807].

Steps:
1. long chain polyphosphate + H2O => long chain polyphosphate + phosphate (EC 3.6.1.11; EXOPOLYPHOSPHATASE-RXN)
   enzyme: exopolyphosphatase, encoded by AT1G09195
   follows step 2
2. ATP + long chain polyphosphate <=> ADP + long chain polyphosphate (EC 2.7.4.1; POLYPHOSPHATE-KINASE-RXN)
   no enzyme is linked to this step in the database

Genes (1): AT1G09195
